EC 4.2.3.195: rhizathalene A synthase (BRENDA)

Vaughan, M.M.; Wang, Q.; Webster, F.X.; Kiemle, D.; Hong, Y.J.; Tantillo, D.J.; Coates, R.M.; Wray, A.T.; Askew, W.; ODonnell, C.; Tokuhisa, J.G.; Tholl, D. Formation of the unusual semivolatile diterpene rhizathalene by the Arabidopsis class I terpene synthase TPS08 in the root stele is involved in defense against belowground herbivory (2013), Plant Cell, 25, 1108-1125 .
Organisms: Arabidopsis thaliana
Protein: TPS08 (O65435)
Natural substrates and products: geranylgeranyl diphosphate -> rhizathalene A + diphosphate
Metals and ions: Mg2+ (required for activity)
KM: 0.8 mM for geranylgeranyl diphosphate (at 30°C, pH not specified in the publication)
Function: malfunction (Tps08 knockout mutants are more susceptible to Bradysia larval feeding); physiological function (the enzyme is involved in defense against belowground herbivory like the opportunistic root herbivore fungus gnat Bradysia spp.)
Source tissue: root; stele
Cloning: expressed in Escherichia coli C41(DE3) cells
Purification: Ni-NTA column chromatography
Names used: TPS08